Caption: VGSC‐dependent mechanisms affect cancer cell invasion and metastasis. By inhibiting Nav channels, LAs are thought to decrease VGSC‐induced NHE exchanger function, which promotes pH‐dependent extracellular matrix degradation, the EGFR/Src/cortactin/MMP pathway, cathepsin‐dependent tumor invasiveness, and invadosome formation
Paper: Intersection Between Local Anesthetics and Cancer Biology: What Now? Where Are We Going?. Eduardo Nunez‐Rodriguez, et al. Adv Biol (Weinh). 2025 Aug 07;9(10). PMC12517321, F2
Pathway figure: VGSC‐dependent mechanisms affect cancer cell invasion and metastasis
